IRC16 (SGD:S000006242)
Organism: Saccharomyces cerevisiae S288C
Type: Gene Ontology causal activity model

Annotated activities:
- IRC16 has no recorded molecular function [no data found: GO_REF:0000015]
- IRC16 acts in mitotic recombination [mutant phenotype: PMID 18085829]